Pathway figure: Working hypothesis
Paper: Local InsP3-dependent perinuclear Ca2+ signaling in cardiac myocyte excitation-transcription coupling. Xu Wu, et al. J Clin Invest. 2006 Mar 1;116(3):675-682. PMC1386110, F1

Caption: Working hypothesis. ET-1 induces HDAC5 nuclear export via a pathway involving InsP3 (IP3) and InsP3R (IP3R) with associated CaM and CaMKII, leading to HDAC5 phosphorylation and nuclear export, thereby derepressing the transcription factor MEF2 (see text for additional details). Hyp, hypertrophy.
